Type: antibody

Targets:
- IFN-α10 (antibody, binding; pKd 7.4; human; PMID 26099203)
- IFN-α1/13 (antibody, binding; pKd 9.1; human; PMID 26099203)
- IFN-α14 (antibody, binding; pKd 9.3; human; PMID 26099203)
- IFN-α16 (antibody, binding; pKd 9.1; human; PMID 26099203)
- IFN-α17 (antibody, binding; pKd 9.5; human; PMID 26099203)
- IFN-α2 (antibody, binding; pKd 10.7; human; PMID 26099203)
- IFN-α21 (antibody, binding; pKd 10.3; human; PMID 26099203)
- IFN-α4 (antibody, binding; pKd 8.2; human; PMID 26099203)
- IFN-α5 (antibody, binding; pKd 10.5; human; PMID 26099203)
- IFN-α6 (antibody, binding; pKd 8.0; human; PMID 26099203)
- IFN-α7 (antibody, binding; pKd 8.9; human; PMID 26099203)
- IFN-α8 (antibody, binding; pKd 10.7; human; PMID 26099203)

Ligand: rontalizumab